A compound

[Properties]
Formula: C3H7NO2S(C5H8)n

[Reactions]
this compound + Oxygen + H2O <=> Prenal + L-Cysteine + Hydrogen peroxide (R07360, EC 1.8.3.5)

The compound described above: Prenyl-L-cysteine
KEGG compound C06751
Also called: S-Prenyl-L-cysteine

[Comment]
Generic compound in reaction hierarchy
S-(2E,6E)-Farnesyl-L-cysteine (n=3)

[Cross-references]
PubChem: 8972
ChEBI: 47914
J-GLOBAL: J8.832C
